para-substituted 2,6-dimethoxyphenol:oxygen oxidoreductase (ortho-quinone-forming)
KEGG reaction R13521

Equation
2 para-Substituted 2,6-dimethoxyphenol + Oxygen <=> 2 meta-Substituted 3-methoxy-1,2-benzoquinone + 2 Methanol

Compounds
- Oxygen (C00007, O2)
- Methanol (C00132, CH4O)
- meta-Substituted 3-methoxy-1,2-benzoquinone (C23056, C7H5O3R)
- para-Substituted 2,6-dimethoxyphenol (C23059)

Enzymes
- ortho-methoxyphenolase (EC 1.14.18.13)
